stachyose degradation (MetaCyc pathway; reactions matched in BKMS-react)

- UDP-glucosamine 4-epimerase (EC 5.1.3.16); UDP-glucose 4-epimerase (EC 5.1.3.2) [Homo sapiens GALE; Mus musculus Gale; Saccharomyces cerevisiae S288C GAL10; Escherichia coli K-12 galE; Arabidopsis thaliana UGE1, UGE2, UGE3, UGE4, UGE5; Bacillus subtilis subsp. subtilis str. 168 galE]; UDP-N-acetylglucosamine 4-epimerase (EC 5.1.3.7) [Homo sapiens GALE; Mus musculus Gale; Bacillus subtilis subsp. subtilis str. 168 galE]: UDP-alpha-D-glucose = UDP-alpha-D-galactose
   note: natural substrates
   ids: KEGG R00291; MetaCyc UDPGLUCEPIM-RXN; SABIO-RK 70,8974; BRENDA BR195
- UDP-glucose-hexose-1-phosphate uridylyltransferase (EC 2.7.7.12) [Homo sapiens GALT; Mus musculus Galt; Saccharomyces cerevisiae S288C GAL7; Escherichia coli K-12 galT; Bacillus subtilis subsp. subtilis str. 168 galT]: UDP-alpha-D-glucose + alpha-D-galactose 1-phosphate = alpha-D-glucose 1-phosphate + UDP-alpha-D-galactose
   note: natural substrates
   ids: KEGG R00955; MetaCyc GALACTURIDYLYLTRANS-RXN; SABIO-RK 1268,8526; BRENDA BR47861,BS410564
- N-acetylgalactosamine kinase (EC 2.7.1.157) [Homo sapiens GALK2; Mus musculus Galk2]; N-acetylhexosamine 1-kinase (EC 2.7.1.162); galactokinase (EC 2.7.1.6) [Homo sapiens GALK1; Mus musculus Galk1; Saccharomyces cerevisiae S288C GAL1; Escherichia coli K-12 galK; Arabidopsis thaliana GAL1; Bacillus subtilis subsp. subtilis str. 168 galK]: ATP + alpha-D-galactose = ADP + alpha-D-galactose 1-phosphate
   note: natural substrates
   ids: KEGG R01092; MetaCyc GALACTOKIN-RXN; SABIO-RK 1354; BRENDA BR47790,BS357670,BS376316
- UTP-hexose-1-phosphate uridylyltransferase (EC 2.7.7.10); UTP-monosaccharide-1-phosphate uridylyltransferase (EC 2.7.7.64) [Arabidopsis thaliana USP]; UTP-glucose-1-phosphate uridylyltransferase (EC 2.7.7.9) [Homo sapiens UGP2; Mus musculus Ugp2; Saccharomyces cerevisiae S288C UGP1, YHL012W; Escherichia coli K-12 galF, galU; Arabidopsis thaliana GLCNAC1PUT2, UGP1, UGP2, UGP3; Bacillus subtilis subsp. subtilis str. 168 gtaB, yngB, ytdA]: UTP + alpha-D-galactose 1-phosphate = diphosphate + UDP-alpha-D-galactose
   note: natural substrates
   ids: KEGG R00502; MetaCyc UTPHEXPURIDYLYLTRANS-RXN; SABIO-RK 932; BRENDA BR47859,BS385894
- UDP-N-acetylglucosamine diphosphorylase (EC 2.7.7.23) [Homo sapiens UAP1; Mus musculus Uap1; Saccharomyces cerevisiae S288C QRI1; Escherichia coli K-12 glmU; Arabidopsis thaliana GLCNAC1PUT1, GLCNAC1PUT2; Bacillus subtilis subsp. subtilis str. 168 glmU]; glucose-1-phosphate thymidylyltransferase (EC 2.7.7.24) [Escherichia coli K-12 rfbA, rffH; Bacillus subtilis subsp. subtilis str. 168 rmlA]; nucleoside-triphosphate-aldose-1-phosphate nucleotidyltransferase (EC 2.7.7.28); glucose-1-phosphate cytidylyltransferase (EC 2.7.7.33) [Bacillus subtilis subsp. subtilis str. 168 yfnH]; glucuronate-1-phosphate uridylyltransferase (EC 2.7.7.44); UTP-monosaccharide-1-phosphate uridylyltransferase (EC 2.7.7.64) [Arabidopsis thaliana USP]; UDP-N-acetylgalactosamine diphosphorylase (EC 2.7.7.83) [Homo sapiens UAP1; Mus musculus Uap1; Arabidopsis thaliana GLCNAC1PUT1, GLCNAC1PUT2]; UTP-glucose-1-phosphate uridylyltransferase (EC 2.7.7.9) [Homo sapiens UGP2; Mus musculus Ugp2; Saccharomyces cerevisiae S288C UGP1, YHL012W; Escherichia coli K-12 galF, galU; Arabidopsis thaliana GLCNAC1PUT2, UGP1, UGP2, UGP3; Bacillus subtilis subsp. subtilis str. 168 gtaB, yngB, ytdA]: UTP + alpha-D-glucose 1-phosphate = diphosphate + UDP-glucose
   note: UDP-sugar pyrophosphorylase; natural substrates
   ids: KEGG R00289,R08845; MetaCyc GLUC1PURIDYLTRANS-RXN; SABIO-RK 68,8973; BRENDA BR47905,BR48768,BS383404
- alpha-galactosidase (EC 3.2.1.22) [Homo sapiens GLA, MYORG; Mus musculus Gla, Myorg; Escherichia coli K-12 melA; Arabidopsis thaliana AGAL1, AGAL2, AGAL3; Bacillus subtilis subsp. subtilis str. 168 melA]; beta-fructofuranosidase (EC 3.2.1.26) [Saccharomyces cerevisiae S288C SUC2; Arabidopsis thaliana CINV1, CINV2, CWINV1, CWINV2, CWINV4, CWINV5, BFRUCT3, BFRUCT4, INVA, INVB, INVC, INVD; Bacillus subtilis subsp. subtilis str. 168 sacA]: stachyose + H2O = raffinose + D-galactose
   note: α-galactosidase catalyzes the hydrolysis of terminal, non-reducing α-D-galactose residues in α-D-galactosides, including galactose oligosaccharides, galactomannans and galactolipids. It also hydrolyses α-D-fucosides.; natural substrates
   ids: KEGG R03634,R06152; MetaCyc RXN-11501; SABIO-RK 3416; BRENDA BS382829
-  (EC 3.2.1); alpha-galactosidase (EC 3.2.1.22) [Homo sapiens GLA, MYORG; Mus musculus Gla, Myorg; Escherichia coli K-12 melA; Arabidopsis thaliana AGAL1, AGAL2, AGAL3; Bacillus subtilis subsp. subtilis str. 168 melA]: raffinose + H2O = sucrose + alpha-D-galactopyranose
   note: natural substrates
   ids: KEGG R01103,R06070; MetaCyc RXN-11502; SABIO-RK 1364; BRENDA BR19209,BS115543
Gene names in square brackets are Swiss-Prot proteins with that EC number.